Bone microenvironment of prostate cancer with bone metastasis
Nanoparticles and bone microenvironment: a comprehensive review for malignant bone tumor diagnosis and treatment. Yujing Guan, et al. Mol Cancer. 2024;23(NA). PMC11529338, F5

The bone microenvironment of prostate cancer with bone metastasis. In the bone marrow environment (BME), upregulation of BHLHE22 recruited PRMT5, promoting CSF2 expression and increasing levels of immature neutrophils and monocytes. This led to exhaustion of CD8+ and CD4+ T cells. In osteoblasts, downregulation of RBM3 inhibited m6A modification of CTNNB1 mRNA, enhancing CTNNB1 expression and activating the Wnt/β-catenin signaling pathway. Enzalutamide treatment increased PTH1R expression in osteoblasts, causing interaction with TGFBR2 and promoting bone metastasis

Text mining of the figure suggests these Homo sapiens genes: BHLHE22, PRMT5, CSF2, RBM3, PTH1R, TGFBR2, METTL3, CTNNB1, CD4
